Vitamin E (cpd01628) in ModelSEED biochemistry

formula C29H50O2, charge 0, mass 430.0; SMILES Cc1c(C)c2c(c(C)c1O)CC[C@@](C)(CCC[C@H](C)CCC[C@H](C)CCCC(C)C)O2; InChIKey GVJHHUAWPYXKBD-IEOSBIPESA-N

Synonyms: (+)-alpha-tocopherol; (2R)-2,5,7,8-TETRAMETHYL-2-[(4R,8R)-4,8,12-TRIMETHYLTRIDECYL]CHROMAN-6-OL; (2R)-2,5,7,8-tetramethyl-2-[(4R,8R)-4,8,12-trimethyltridecyl]-3,4-dihydro-2H-1-benzopyran-6-ol; (2R)-2,5,7,8-tetramethyl-2-[(4R,8R)-4,8,12-trimethyltridecyl]-3,4-dihydro-2H-chromen-6-ol; (2R,4'R,8'R)-alpha-tocopherol; (R,R,R)-alpha-tocopherol; (all-R)-alpha-tocopherol; 5,7,8-trimethyltocol

KEGG C02477; MetaCyc ALPHA-TOCOPHEROL; ChEBI 18145; BiGG avite1

Formed in:
- S-Adenosyl-L-methionine + gamma-Tocopherol <=> S-Adenosyl-homocysteine + H+ + Vitamin E (rxn05004, EC 2.1.1.95)
- beta-Tocopherol <=> Vitamin E (rxn07339)
- Vitamin E [inside] <=> Vitamin E [outside] (rxn31770)
- S-Adenosyl-L-methionine + beta-Tocopherol <=> S-Adenosyl-homocysteine + H+ + Vitamin E (rxn34613)
Consumed in:
- PPi + Vitamin E <=> H+ + Phytyl diphosphate + RING (rxn06541)
- NADPH + O2 + H+ + Vitamin E => H2O + NADP + 13'-OH-alpha-tocopherol (rxn21302, EC 1.14.13.30)
- O2 + Vitamin E + Reduced flavin <=> H2O + H+ + Flavin + 13'-OH-alpha-tocopherol (rxn44021, EC 1.14.14.94)
- O2 + Vitamin E + reduced [NADPH--hemoprotein reductase] <=> H2O + H+ + 13-hydroxy-alpha-tocopherol + oxidized [NADPH--hemoprotein reductase] (rxn52025)